MNXR137193: Elongation of fatty acids protein 1

Reaction: dodecanoyl-CoA + malonyl-CoA = CO2 + 3-keto-C14-CoA + CoA
Not balanced or not checked.
Compounds:
- dodecanoyl-CoA (MNXM1092909; chebi:57375), C33H54N7O17P3S, charge -4, SMILES CCCCCCCCCCCC(=O)SCCNC(=O)CCNC(=O)[C@H](O)C(C)(C)COP(=O)([O-])OP(=O)([O-])OC[C@H]1O[C@@H](N2C=NC3=C2N=CN=C3N)[C@H](O)[C@@H]1OP(=O)([O-])[O-]
- malonyl-CoA (MNXM1106093; chebi:57384), C24H33N7O19P3S, charge -5, SMILES CC(C)(COP(=O)([O-])OP(=O)([O-])OC[C@H]1O[C@@H](N2C=NC3=C2N=CN=C3N)[C@H](O)[C@@H]1OP(=O)([O-])[O-])[C@@H](O)C(=O)NCCC(=O)NCCSC(=O)CC(=O)[O-]
- CO2 (MNXM13; chebi:16526), CO2, charge 0, SMILES O=C=O
- 3-keto-C14-CoA (MNXM6819; seedM:cpd16781)
- CoA (MNXM727276; chebi:57287), C21H32N7O16P3S, charge -4, SMILES CC(C)(COP(=O)([O-])OP(=O)([O-])OC[C@H]1O[C@@H](N2C=NC3=C2N=CN=C3N)[C@H](O)[C@@H]1OP(=O)([O-])[O-])[C@@H](O)C(=O)NCCC(=O)NCCS

The same reaction in each source database:
- ModelSEED rxn12900 (Elongation of fatty acids protein 1; ELO1_1): H+ + Malonyl-CoA + Lauroyl-CoA = CoA + CO2 + 3-keto-C14-CoA
